Endolysosomal degradation SL: GM2A stimulates breakdown of GM2 by HEXA (Human)
GO-CAM causal activity model. Organism: Homo sapiens.
Gene products: GM2A, HEXA

Activities:
1. beta-N-acetylhexosaminidase activity, enabled by HEXA [PMID 9694901]
   N-acetyl-beta-D-galactosaminyl-(1->4)-[alpha-N-acetylneuraminyl-(2->3)]-beta-D-galactosyl-(1->4)-beta-D-glucosyl-(1<->1)-ceramide(1-) (located in endolysosomal intralumenal vesicle membrane) => N-acetyl-beta-D-galactosamine (located in endolysosome lumen) + alpha-N-acetylneuraminyl-(2->3)-beta-D-galactosyl-(1->4)-beta-D-glucosyl-(1<->1)-ceramide(1-) (located in endolysosomal intralumenal vesicle membrane) [PMID 9694901]
   occurs in: endolysosome lumen [PMID 27498570]
   part of: ganglioside catabolic process [PMID 9694901]

2. lipid chaperone activity, enabled by GM2A [PMID 30988135]
   N-acetyl-beta-D-galactosaminyl-(1->4)-[alpha-N-acetylneuraminyl-(2->3)]-beta-D-galactosyl-(1->4)-beta-D-glucosyl-(1<->1)-ceramide(1-) (located in endolysosomal intralumenal vesicle membrane) => N-acetyl-beta-D-galactosaminyl-(1->4)-[alpha-N-acetylneuraminyl-(2->3)]-beta-D-galactosyl-(1->4)-beta-D-glucosyl-(1<->1)-ceramide(1-) (located in endolysosomal intralumenal vesicle membrane) [PMID 30988135]
   occurs in: endolysosomal intralumenal vesicle membrane [PMID 27498570]
   part of: ganglioside catabolic process [PMID 30988135]